EC 1.3.3.17: benzylmalonyl-CoA dehydrogenase (BRENDA)
Reaction: benzylmalonyl-CoA + O2 = (E)-cinnamoyl-CoA + CO2 + H2O2
Class: Oxidoreductases > Acting on the CH-CH group of donors > With oxygen as acceptor
Synonyms: iaaF

Schuehle, K.; Saft, M.; Voegeli, B.; Erb, T.J.; Heider, J. Benzylmalonyl-CoA dehydrogenase, an enzyme involved in bacterial auxin degradation (2021), Arch. Microbiol., 203, 4149-4159 .
Organisms: Aromatoleum aromaticum, Aromatoleum aromaticum EbN1
Natural substrates and products: benzylmalonyl-CoA + O2 => (E)-cinnamoyl-CoA + CO2 + H2O2 [Aromatoleum aromaticum, Aromatoleum aromaticum EbN1]
Substrates and products: (3-methyl)-butylmalonyl-CoA + O2 -> ? (low specific activity) [Aromatoleum aromaticum, Aromatoleum aromaticum EbN1]; benzylmalonyl-CoA + O2 => (E)-cinnamoyl-CoA + CO2 + H2O2 (high activity. The enzyme is enantiospecific in benzylmalonyl-CoA turnover) [Aromatoleum aromaticum, Aromatoleum aromaticum EbN1]; butylmalonyl-CoA + O2 -> ? (low specific activity) [Aromatoleum aromaticum, Aromatoleum aromaticum EbN1]; hexylmalonyl-CoA + O2 -> ? (low specific activity) [Aromatoleum aromaticum]; the enzyme is inert with ethylmalonyl-CoA, methylmalonyl-CoA and phenylpropionyl-CoA. The enzyme shows no activity with electron transfer flavoprotein or artificial dyes serving as electron acceptors like ferricenium cation or phenazine-methosulfate/dichlorophenyl-indophenol. The enzyme also does not convert cinnamoyl-CoA to either benzylmalonyl-CoA (with carboxylation) or phenylpropionyl-CoA (without carboxylation) by using dithionite-reduced benzyl or methyl viologen [Aromatoleum aromaticum, Aromatoleum aromaticum EbN1]
Cofactors: FAD (the FAD content of the enzyme is 4.2 per homotetramer) [Aromatoleum aromaticum]
Inhibitors (-): benzylmalonyl-CoA (strong substrate inhibition) [Aromatoleum aromaticum]
Ki: 0.0091 mM for benzylmalonyl-CoA (at pH 7.8, temperature not specified in the publication) [Aromatoleum aromaticum]
KM: 0.0016 mM for benzylmalonyl-CoA (at pH 7.8, temperature not specified in the publication) [Aromatoleum aromaticum]
kcat: 3.5 s-1 for benzylmalonyl-CoA (at pH 7.8, temperature not specified in the publication) [Aromatoleum aromaticum]
Subunits: homotetramer (4 * 41000, SDS-PAGE) [Aromatoleum aromaticum]
Molecular weight: 159000 Da (gel filtration) [Aromatoleum aromaticum]
Cloning: expressed in Escherichia coli DH5alpha cells [Aromatoleum aromaticum]
Purification: Strep-tag affinity column chromatography, and Superdex 200 gel filtration [Aromatoleum aromaticum]
Names used: iaaF [Aromatoleum aromaticum]